MNXR177953: RXNQT-4300.c

Reaction: L-alanine (MNXM1105732) + nicotinamide (MNXM216) + ADP-5-ethyl-4-methylthiazole-2-carboxylate (MNXM722955) + 3 H2O (WATER) = glycine (MNXM29) + L-cysteine (MNXM738068) + NAD(+) (MNXM8)
Not balanced or not checked.
Compounds:
- L-alanine (MNXM1105732; chebi:57972), C3H7NO2, charge 0, SMILES C[C@H]([NH3+])C(=O)[O-]
- nicotinamide (MNXM216; chebi:17154), C6H6N2O, charge 0, SMILES NC(=O)C1=CC=CN=C1
- ADP-5-ethyl-4-methylthiazole-2-carboxylate (MNXM722955; chebi:139151), C17H19N6O12P2S, charge -3, SMILES CC1=C(CCOP(=O)([O-])OP(=O)([O-])OC[C@H]2O[C@@H](N3C=NC4=C3N=CN=C4N)[C@H](O)[C@@H]2O)SC(C(=O)[O-])=N1
- H2O (WATER; mnx:WATER), H2O, charge 0, SMILES [H]O[H]
- glycine (MNXM29; chebi:57305), C2H5NO2, charge 0, SMILES [NH3+]CC(=O)[O-]
- L-cysteine (MNXM738068; chebi:35235), C3H7NO2S, charge 0, SMILES [NH3+][C@@H](CS)C(=O)[O-]
- NAD(+) (MNXM8; chebi:57540), C21H26N7O14P2, charge -1, SMILES NC(=O)C1=CC=C[N+]([C@@H]2O[C@H](COP(=O)([O-])OP(=O)([O-])OC[C@H]3O[C@@H](N4C=NC5=C4N=CN=C5N)[C@H](O)[C@@H]3O)[C@@H](O)[C@H]2O)=C1

The same reaction in each source database:
- ModelSEED rxn27029 (RXNQT-4300.c): NAD + Glycine + L-Cysteine = 3 H2O + L-Alanine + Nicotinamide + 2-carboxylate-4-methyl-5-beta-(ethyl adenosine 5-diphosphate) thiazole
